Methyl Parathion
Tetranychus urticae, Comparative Toxicogenomics Database, MeSH D008743

Interactions in context:
- ACHE protein affects the susceptibility to Methyl Parathion (PMID 11886776)
